MNXR114241: LysW-L-ornithine:2-oxoglutarate 5-aminotransferase

Reaction: 2-oxoglutarate (MNXM1368744) + C-terminal-gamma-(L-ornithyl)-L-glutamyl residue (MNXM147041) = C-terminal-gamma-(L-glutamyl 5-semialdehyde)-L-glutamyl group (MNXM147040) + L-glutamate (MNXM741173)
Not balanced or not checked.
Compounds:
- 2-oxoglutarate (MNXM1368744; chebi:16810), C5H4O5, charge -2, SMILES O=C([O-])CCC(=O)C(=O)[O-]
- C-terminal-gamma-(L-ornithyl)-L-glutamyl residue (MNXM147041; chebi:136763), C10H17N3O5*, charge -1, SMILES [*]N[C@@H](CCC(=O)N[C@@H](CCC[NH3+])C(=O)[O-])C(=O)[O-]
- C-terminal-gamma-(L-glutamyl 5-semialdehyde)-L-glutamyl group (MNXM147040; chebi:136761), C10H13N2O6*, charge -2, SMILES [*]N[C@@H](CCC(=O)N[C@@H](CCC=O)C(=O)[O-])C(=O)[O-]
- L-glutamate (MNXM741173; chebi:29985), C5H8NO4, charge -1, SMILES [NH3+][C@@H](CCC(=O)[O-])C(=O)[O-]
EC numbers: 2.6.1.-; 2.6.1.124 ([amino-group carrier protein]-gamma-(L-ornithyl)-L-glutamate aminotransferase)

The same reaction in each source database:
- KEGG R10932 (LysW-L-ornithine:2-oxoglutarate 5-aminotransferase): LysW-L-glutamate 5-semialdehyde + L-Glutamate <=> LysW-L-ornithine + 2-Oxoglutarate
- MetaCyc RXN-15007: an [amino-group carrier protein]-C-terminal-gamma-(L-ornithyl)-L-glutamate + 2-oxoglutarate <=> L-glutamate + an [amino-group carrier protein]-C-terminal-gamma-(L-glutamate 5-semialdehyde-2-yl)-L-glutamate
- ModelSEED rxn43092: 2-Oxoglutarate + LysW-L-ornithine = L-Glutamate + LysW-L-glutamate-5-semialdehyde
